Reaction: PMF [side 1] + Seryl-Phenylalanyl-Lysine [side 1] = PMF [side 2] + Seryl-Phenylalanyl-Lysine [side 2]
Mass and charge balanced. Transport between compartments.
Compounds:
- PMF (MNXM01; mnx:PMF), H, charge 1, SMILES [H+]
- Seryl-Phenylalanyl-Lysine (MNXM744882; biggM:serphelys), C18H29N4O5, charge 1, SMILES N[C@H](CO)C(=O)N[C@@H](CC1=CC=CC=C1)C(=O)N[C@H](CCCC[NH3+])C(=O)O

The same reaction in each source database:
- BiGG: H+ [cytosol] + Seryl-Phenylalanyl-Lysine [cytosol] = H+ [extracellular] + Seryl-Phenylalanyl-Lysine [extracellular]
- VMH: h [extracellular] + Seryl-Phenylalanyl-Lysine [extracellular] => h [cytosol] + Seryl-Phenylalanyl-Lysine [cytosol]

Names: Transport of SerPheLys, Extracellular

Source identifiers: BiGG SERPHELYSt, VMH SERPHELYSt
MetaNetX MNXR162660
